Complex: tRNA Methyltransferase Complex
Organism: Saccharomyces cerevisiae S288C
Source: CYC2008 curated catalogue

Subunits:
- TRM8
- TRM82

Method: Co-purification
References: PMID 12403464